A biochemical reaction

Equation
Prephytoene diphosphate <=> Diphosphate + 15-cis-Phytoene

Compounds
Diphosphate (C00013, H4P2O7)
Prephytoene diphosphate (C03427, C40H68O7P2)
15-cis-Phytoene (C05421, C40H64)

Substrate-product pairs
Prephytoene diphosphate / 15-cis-Phytoene (RC01101)

Pathways
Carotenoid biosynthesis (map00906)
Metabolic pathways (map01100)
Biosynthesis of secondary metabolites (map01110)

Modules
Lycopene biosynthesis, geranylgeranyl-PP => lycopene (M00097)

Name of this reaction: prephytoene diphosphate:geranylgeranyl-diphosphate geranylgeranyltransferase
KEGG reaction R04218

Enzymes
15-cis-phytoene synthase (EC 2.5.1.32)

Orthologs
15-cis-phytoene synthase (crtB, K02291): Arabidopsis PSY
15-cis-phytoene synthase / lycopene beta-cyclase (AL2, K17841)

Comment
a part of multi-step reaction (see R10177, R02065+R04218)

Cross-references
RHEA: 34482
